Type: synthetic organic

Targets:
1. squalene synthase [FDFT1] (inhibitor, inhibition; pIC50 9.0; human; PMID 19191557)
2. squalene synthase [Fdft1] (inhibitor, inhibition; pIC50 9.2; rat; PMID 8576905)
3. squalene synthase [Fdft1] (inhibitor, inhibition; pIC50 9.2; rat; PMID 7629799)

Ligand: compound 6 [PMID: 7629799]